MNXR187969: reaction in the MetaNetX namespace

Reaction: citrate (MNXM1107752) + ATP (MNXM3) + N3-decanoyl-N3-hydroxy-1,3-diaminopropane (MNXM818905) = diphosphate (MNXM11) + H(+) (MNXM1) + AMP (MNXM728294) + N1-citryl-N3-decanoyl-N3-hydroxy-1,3-diaminopropane (MNXM818904)
Mass and charge balanced.
Compounds:
- citrate (MNXM1107752; chebi:16947), C6H5O7, charge -3, SMILES O=C([O-])CC(O)(CC(=O)[O-])C(=O)[O-]
- ATP (MNXM3; chebi:30616), C10H12N5O13P3, charge -4, SMILES NC1=NC=NC2=C1N=CN2[C@@H]1O[C@H](COP(=O)([O-])OP(=O)([O-])OP(=O)([O-])[O-])[C@@H](O)[C@H]1O
- N3-decanoyl-N3-hydroxy-1,3-diaminopropane (MNXM818905; metacycM:CPD-21013), C13H29N2O2, charge 1, SMILES CCCCCCCCCC(=O)N(O)CCC[NH3+]
- diphosphate (MNXM11; chebi:33019), HO7P2, charge -3, SMILES [H]OP(=O)([O-])OP(=O)([O-])[O-]
- H(+) (MNXM1; mnx:PROTON), H, charge 1, SMILES [H+]
- AMP (MNXM728294; chebi:456215), C10H12N5O7P, charge -2, SMILES NC1=NC=NC2=C1N=CN2[C@@H]1O[C@H](COP(=O)([O-])[O-])[C@@H](O)[C@H]1O
- N1-citryl-N3-decanoyl-N3-hydroxy-1,3-diaminopropane (MNXM818904; metacycM:CPD-21012), C19H32N2O8, charge -2, SMILES CCCCCCCCCC(=O)N(O)CCCNC(=O)CC(O)(CC(=O)[O-])C(=O)[O-]
EC numbers: 6.3.2

The same reaction in each source database:
- MetaCyc RXN-19507: N3-decanoyl-N3-hydroxy-1,3-diaminopropane + citrate + ATP => N1-citryl-N3-decanoyl-N3-hydroxy-1,3-diaminopropane + AMP + diphosphate + H+
- ModelSEED rxn48383: ATP + Citrate + N3-decanoyl-N3-hydroxy-1,3-diaminopropane = PPi + AMP + 2 H+ + N1-citryl-N3-decanoyl-N3-hydroxy-1,3-diaminopropane
